One subsystem of Curated model of A. baumannii ATCC 19606 (BioModels MODEL2406250008), a genome-scale metabolic model of Acinetobacter baumannii ATCC 19606 = CIP 70.34 = JCM 6841: 1 reaction and 1 gene.

reaction | equation | compartment | EC | gene rule | PMID
4-aminobutanoate:2-oxoglutarate aminotransferase | 4-Aminobutanoate + 2-Oxoglutarate <=> Succinate semialdehyde + L-Glutamate | cytoplasm | 2.6.1.19 | PROKKA_01364 | -

Subsystem: Alanine, aspartate and glutamate metabolism; rn00650 Butanoate metabolism; rn01100 Metabolic pathways